PA2G4: pathway-derived functional interactions
Reactome functional interaction network. Organism: Homo sapiens.

- PA2G4 inhibits (-) and is acted on by [activation, inhibition] AR.